PPP2R1A (protein phosphatase 2, regulatory subunit A, alpha)
Signalling relations curated in SPIKE. Organism: Homo sapiens.

- Member of: PPP2 (family); PP2A-A (family)
- Interacts with: BCAR3 (Y2H) [PMID 17145710]; PPP2CB [PMID 15936019]; TRAF6 (Y2H) [PMID 17145710]; NFKB2 (Y2H) [PMID 14743216, 17145710]; TP53 (IP) [PMID 17245430]; CFTR (Y2H) [PMID 15936019, 17145710]; PHB2 (Y2H) [PMID 17145710]; EIF6 (Y2H) [PMID 17145710]; MAP3K3 (Y2H) [PMID 14743216, 17145710]; IKBKE (Y2H) [PMID 17145710, 17353931]; PPP4C (Y2H) [PMID 17145710, 17353931]; PPP2R2A (IP) [PMID 17245430]; PPP2R3A (IP) [PMID 16713569]; PPP2R5A (IP) [PMID 17245430]; PPP2R5C (IP) [PMID 17245430]; EIF1B (Y2H) [PMID 17145710]; ARIH2 (IP) [PMID 16169070]; STK24 (Y2H) [PMID 17145710, 17353931]; FTSJ1 (Y2H) [PMID 17145710]; MCC (Y2H) [PMID 17145710, 17353931]; CTNNBIP1 (Y2H) [PMID 17145710, 17353931]; AKT1 [PMID 16044149]; NME2 (Y2H) [PMID 17145710]; SMAD3 (IP) [PMID 15231748, 16189514]; SMAD2 (Y2H) [PMID 15231748]
- Interacts with: TNIK (Y2H) [PMID 17145710]; ZFYVE9 (IP) [PMID 15231748, 16189514]; CCNG1 [PMID 17245430]; PPP2R3B (IP) [PMID 16189514]